EC 3.4.21.62, subtilisin (SABIO-RK enzyme)
Other names: alcalase; alcalase 0.6L; alcalase 2.5L; ALK-enzyme; bacillopeptidase A; bacillopeptidase B; Bacillus subtilis alkaline proteinase bioprase; bioprase AL 15; bioprase APL 30; colistinase; subtilisin J; subtilisin S41; subtilisin Sendai; subtilisin GX; subtilisin E; subtilisin BL; genenase I; esperase; maxatase; alcalase; thermoase PC 10; protease XXVII; thermoase; superase; subtilisin DY; subtilopeptidase; SP 266; savinase 8.0L; savinase 4.0T; kazusase; protease VIII; opticlean; Bacillus subtilis alkaline proteinase; protin A 3L; savinase; savinase 16.0L; savinase 32.0 L EX; orientase 10B; protease S
Class: Hydrolases > Acting on peptide bonds (peptide hydrolases) > Serine endopeptidases

Reactions measured:
- H2O + n+m Peptide <-> n Peptide + m Peptide
- H2O + Peptidyl-p-nitroanilide <-> Peptide + 4-Nitroaniline
- H2O + Peptide-thiobenzyl ester <-> Peptide + Benzylthiol
- H2O + Ac-LVSADNIDIS <-> NH2-NIDIS-OH + Ac-LVSAD
- H2O + Ac-LVSAENIDIS <-> Ac-LVSAE + NH2-NIDIS-OH
- H2O + Ac-LVSAANIDIS <-> Ac-LVSAA + NH2-NIDIS-OH
- H2O + Ac-LASADNIDIS <-> NH2-NIDIS-OH + Ac-LASAD
- H2O + Succinyl-Ala-Ala-Pro-Phe-p-nitroanilide <-> 4-Nitroaniline + Succinyl-Ala-Ala-Pro-Phe
- H2O + Ac-Tyr-OEt <-> Ethanol + N-Acetyl-L-tyrosine
- H2O + N-Benzoyl-L-tyrosine ethyl ester <-> Ethanol + N-Benzoyl-L-tyrosine
- H2O + N-Acetyl-L-phenylalanine ethyl ester <-> Ethanol + N-Acetyl-L-phenylalanine
- H2O + N-Benzoyl-L-arginine ethyl ester <-> Ethanol + N-Benzoyl-L-arginine
- H2O + Hemoglobin <-> hydrolyzed Hemoglobin
- H2O + Succinyl-Ala-Ala-Pro-Ala-p-nitroanilide <-> 4-Nitroaniline + Succinyl-Ala-Ala-Pro-Ala
- H2O + Succinyl-Ala-Ala-Val-Ala-p-nitroanilide <-> 4-Nitroaniline + Succinyl-Ala-Ala-Val-Ala
- H2O + Succinyl-Ala-Ala-Pro-Met-p-nitroanilide <-> 4-Nitroaniline + Succinyl-Ala-Ala-Pro-Met
- H2O + Glp-Ala-Ala-Leu-p-Nitroanilide <-> 4-Nitroaniline + Glp-Ala-Ala-Leu
- H2O + N-Acetyl-L-tryptophan methyl ester <-> Methanol + N-Acetyl-L-tryptophan
- H2O + N-Acetyl-N-formyl-L-tryptophan methyl ester <-> Methanol + N-Acetyl-N-formyl-L-tryptophan
- H2O + N-Acetyl-2-hydroxy-L-tryptophan methyl ester <-> Methanol + N-Acetyl-2-hydroxy-L-tryptophan
- H2O + N-Acetyl-L-phenylalanine methyl ester <-> Methanol + N-Acetyl-L-phenylalanine
- H2O + N-Acetyl-4-nitro-L-phenylalanine methyl ester <-> Methanol + N-Acetyl-4-nitro-L-phenylalanine
- H2O + N-Acetyl-4-acetamido-L-phenylalanine methyl ester <-> Methanol + N-Acetyl-4-acetamido-L-phenylalanine
- H2O + N-Acetyl-L-tyrosine methyl ester <-> Methanol + N-Acetyl-L-tyrosine
- H2O + N-Acetyl-O-acetyl-L-tyrosine methyl ester <-> Methanol + N-Acetyl-O-acetyl-L-tyrosine
- H2O + N-Acetyl-3-nitro-L-tyrosine methyl ester <-> Methanol + N-Acetyl-3-nitro-L-tyrosine
- H2O + N-Acetyl-O-acetyl-3-nitro-L-tyrosine methyl ester <-> Methanol + N-Acetyl-O-acetyl-3-nitro-L-tyrosine
- H2O + N-Acetyl-L-m-tyrosine methyl ester <-> Methanol + N-Acetyl-L-m-tyrosine
- H2O + N-Acetyl-L-o-tyrosine methyl ester <-> Methanol + N-Acetyl-L-o-tyrosine
- H2O + N-Acetyl-3,4,-dihydroxy-L-phenylalanine methyl ester <-> Methanol + N-Acetyl-3,4,-dihydroxy-L-phenylalanine
- H2O + N-Acetyl-O-trans-p-phenylazobenzoyl-L-tyrosine methyl ester <-> Methanol + N-Acetyl-O-trans-p-phenylazobenzoyl-L-tyrosine
- H2O + Benzyloxycarbonyl-Ala-Ala-Leu-p-nitroanilide <-> 4-Nitroaniline + Benzyloxycarbonyl-Ala-Ala-Leu
- H2O + Benzyloxycarbonyl-Ala-Ala-Phe-p-nitroanilide <-> 4-Nitroaniline + Benzyloxycarbonyl-Ala-Ala-Phe
- H2O + Benzyloxycarbonyl-Ala-Leu-p-nitroanilide <-> 4-Nitroaniline + Benzyloxycarbonyl-Ala-Leu
- H2O + Benzyloxycarbonyl-Thr-Leu-p-nitroanilide <-> 4-Nitroaniline + Benzyloxycarbonyl-Thr-Leu
- H2O + Benzyloxycarbonyl-Pro-Leu-p-nitroanilide <-> 4-Nitroaniline + Benzyloxycarbonyl-Pro-Leu
- H2O + Benzyloxycarbonyl-Val-Leu-p-nitroanilide <-> 4-Nitroaniline + Benzyloxycarbonyl-Val-Leu
- H2O + Benzyloxycarbonyl-Ala-Ala-Ala-p-nitroanilide <-> 4-Nitroaniline + Benzyloxycarbonyl-Ala-Ala-Ala
- H2O + Benzyloxycarbonyl-Ala-Ala-Ala-p-nitroanilide <-> Ala-p-nitroanilide + Benzyloxycarbonyl-Ala-Ala
- H2O + Benzyloxycarbonyl-Ala-Ala-Nva-p-nitroanilide <-> Nva-p-nitroanilide + Benzyloxycarbonyl-Ala-Ala
- H2O + Benzyloxycarbonyl-Ala-Ala-Nva-p-nitroanilide <-> 4-Nitroaniline + Benzyloxycarbonyl-Ala-Ala-Nva
- H2O + Benzyloxycarbonyl-Ala-Ala-Nle-p-nitroanilide <-> 4-Nitroaniline + Benzyloxycarbonyl-Ala-Ala-Nle
- H2O + Benzyloxycarbonyl-Ala-Ala-Nle-p-nitroanilide <-> Nle-p-nitroanilide + Benzyloxycarbonyl-Ala-Ala
- H2O + Benzyloxycarbonyl-Ala-Ala-p-nitroanilide <-> 4-Nitroaniline + Benzyloxycarbonyl-Ala-Ala
- H2O + Benzyloxycarbonyl-Ala-Ala-p-nitroanilide <-> Ala-p-nitroanilide + Benzyloxycarbonyl-Ala
- H2O + Benzyloxycarbonyl-Phe-Leu-p-nitroanilide <-> 4-Nitroaniline + Benzyloxycarbonyl-Phe-Leu
- H2O + Benzyloxycarbonyl-Phe-Leu-p-nitroanilide <-> Leu-p-nitroanilide + Benzyloxycarbonyl-Phe